Caption: Fanconi anemia and acquired aplastic anemia share several phenotypic features but have very different causal mechanisms. Computable relationships can be represented among diseases, phenotypic features, genes, and environmental exposures by interlinking terms (concepts) from sources including the Orphanet Rare Disease ontology (ORDO) (pink denotes diseases), the Human Phenotype Ontology (HPO) for phenotypic features (orange), the Chemical Entities of Biological Interest ontology for the chemical compounds (green denotes factors such as chemical exposures that can influence severity or trigger development of disease), and the Ontology for Biomedical Investigations for the comet assay (single-cell gel-electrophoresis assay) of DNA breakage (aqua), as well as the Gene Ontology (lavender denotes a biologic pathway) and the Reactome for molecular pathways (blue denotes disease genes and mode of inheritance). Ontologies can be used to support the integrative analysis of these data sources for precision stratification and treatment and to clarify underlying mechanisms, as suggested by the dashed lines. The labeled arrows between concepts represent description-logic definitions that specify the formal relationships between the concepts. FA-A denotes Fanconi anemia, complementation group A; FA-B, complementation group B; and so on. In the diagram of the Fanconi anemia pathway, the blue circles represent the proteins encoded by the Fanconi genes (e.g., A is the protein encoded by FANCA), and the grayish-blue ovals represent other interacting proteins; P denotes phosphorylation, and ub ubiquitination.
Paper: Classification, Ontology, and Precision Medicine. Melissa A. Haendel, et al. N Engl J Med. 2018 Oct 11;379(15):1452-1462. PMC6503847, F2
Pathway figure: Ontology-Driven Representation of Fanconi Anemia and Acquired Aplastic Anemia
